MNXR131705: 4,4'-diapophytoene desaturase (4,4'-diapolycopene-forming)

Reaction: FADH2 + 4,4'-Diaphytofluene = FAD + 4,4'-diapophytoene
Not balanced or not checked.
Compounds:
- FADH2 (MNXM1105762; chebi:58307), C27H33N9O15P2, charge -2, SMILES CC1=CC2=C(C=C1C)N(C[C@H](O)[C@H](O)[C@H](O)COP(=O)([O-])OP(=O)([O-])OC[C@H]1O[C@@H](N3C=NC4=C3N=CN=C4N)[C@H](O)[C@@H]1O)C1=C(N2)C(=O)NC(=O)N1
- 4,4'-Diaphytofluene (MNXM164280; sabiorkM:28310)
- FAD (MNXM1364149; chebi:57692), C27H33N9O15P2, charge 0, SMILES CC1=CC2=C(C=C1C)N(C[C@H](O)[C@H](O)[C@H](O)COP(=O)(O)OP(=O)(O)OC[C@H]1O[C@@H](N3C=NC4=C3N=CN=C4N)[C@H](O)[C@@H]1O)C1=NC(=O)NC(=O)C1=N2
- 4,4'-diapophytoene (MNXM728145; chebi:62736), C30H48, charge 0, SMILES CC(C)=CCCC(C)=CCCC(C)=CC=CC=C(C)CCC=C(C)CCC=C(C)C
EC numbers: 1.3.8.2 (4,4'-diapophytoene desaturase (4,4'-diapolycopene-forming))

The same reaction in each source database:
- SABIO-RK 13045: FAD + 4,4'-Diapophytoene = FADH2 + 4,4'-Diaphytofluene
